MNXR152749: N-acetyl-D-galactosamine 1-phosphatase (periplasm)

Reaction: N-acetyl-alpha-D-galactosamine 1-phosphate (MNXM1105799) + H2O (WATER) = N-acetyl-alpha-D-galactosamine (MNXM1105934) + phosphate (MNXM9)
Mass and charge balanced.
Compounds:
- N-acetyl-alpha-D-galactosamine 1-phosphate (MNXM1105799; chebi:61970), C8H14NO9P, charge -2, SMILES CC(=O)N[C@H]1[C@@H](OP(=O)([O-])[O-])O[C@H](CO)[C@H](O)[C@@H]1O
- H2O (WATER; mnx:WATER), H2O, charge 0, SMILES [H]O[H]
- N-acetyl-alpha-D-galactosamine (MNXM1105934; chebi:40356), C8H15NO6, charge 0, SMILES CC(=O)N[C@@H]1[C@@H](O)[C@@H](O)[C@@H](CO)O[C@@H]1O
- phosphate (MNXM9; chebi:43474), HO4P, charge -2, SMILES [H]OP(=O)([O-])[O-]
EC numbers: 3.1.3.10 (glucose-1-phosphatase)

The same reaction in each source database:
- ModelSEED rxn08035 (N-acetyl-D-galactosamine 1-phosphatase (periplasm); ACGAL1PPpp; N-acetyl-D-galactosamine 1-phosphatase): H2O + N-Acetyl-D-galactosamine 1-phosphate = Phosphate + N-Acetyl-D-chondrosamine
